Curated model of A. baumannii ATCC 19606 (BioModels MODEL2406250008): Pentose and glucuronate interconversions; rn00052 Galactose metabolism; rn00500 Starch and sucrose metabolism; rn00520 Amino sugar and nucleotide sugar metabolism; rn01100 Metabolic pathways; rn01110 Biosynthesis of secondary metabolites
Organism: Acinetobacter baumannii ATCC 19606 = CIP 70.34 = JCM 6841
1 reaction and 1 gene.

1. UTP:alpha-D-glucose-1-phosphate uridylyltransferase, EC 2.7.7.9, 2.7.7.64
   D-Glucose 1-phosphate + UTP -> UDP-glucose + Diphosphate  (cytoplasm)
   Genes: PROKKA_01042